Data on one enzyme class from the literature (BRENDA)
Reaction: 3-D-glucuronosyl-N2,6-disulfo-beta-D-glucosamine + H2O = D-glucuronate + N2,6-disulfo-D-glucosamine
Natural substrates and products in Pedobacter heparinus: 3-D-glucuronosyl-N2,6-disulfo-beta-D-glucosamine + H2O -> D-glucuronate + N2,6-disulfo-D-glucosamine [Su 2015]
Substrates and products in Pedobacter heparinus: 3-O-(4-deoxy-alpha-L-threo-4-enuronic acid)-(2-N-acetylgalactosamine-6-O-sulfate) + H2O -> 4-deoxy-beta-L-threo-hex-4-enopyranuronic acid + 2-deoxy-2-acetamido-D-galactopyranose 6-sulfate [Gu 1995]; O-3-D-glucuronosyl-N2,O6-disulfo-beta-D-glucosamine + H2O -> N2,O6-disulfo-D-glucosamine + D-glucuronate [Gu 1995, Dietrich 1969]; disaccharide + SO42- -> glucosamine 2,6-disulfate + uronic acid (overview disulfated disaccharides; product: alpha, beta-keto acid) [Dietrich 1969]; disaccharide + SO42- overview disulfated disaccharides; products: glucosamine 2,6-disulfate + uronic acid [Hovingh 1977]; heparan sulfate + H2O unusual glycuronidase, hydrolyses all disaccharides obtained from heparan sulfate; products: (not stated) [Hovingh 1977]; heparin + H2O -> trisulfated heparin disaccharide + disulfated heparin disaccharide + D-glucosamine 2,6-disulfate + D-glucosamine-N-sulfate + SO42- [Hovingh 1977]; heparan sulfate + H2O -> ? [Su 2015]; heparin + H2O -> ? [Su 2015]; heparosan + H2O -> ? [Su 2015]
KM in Pedobacter heparinus: 163 mM for 3-O-(4-deoxy-alpha-L-threo-4-enuronic acid)-(2-N-acetylgalactosamine-6-O-sulfate) [Gu 1995]
Specific activity in Pedobacter heparinus: 29.4 µmol/min/mg (gel filtration) [Gu 1995]
Molecular weight in Pedobacter heparinus: 41800 Da (SDS-PAGE) [Gu 1995]
pH optimum in Pedobacter heparinus: 6.5 [Gu 1995, Dietrich 1969]
pH range in Pedobacter heparinus: 4.5-9 [Gu 1995]; 5.5-8 [Dietrich 1969]
Temperature optimum in Pedobacter heparinus: 37 °C (activity decrease of 50% after 3.2 h) [Gu 1995]; 30 °C (relatively temperature insensitive) [Dietrich 1969]
Temperature range in Pedobacter heparinus: 10-60 °C [Gu 1995]; 5-45 °C [Dietrich 1969]
Storage in Pedobacter heparinus: -70°C [Gu 1995]
Cloning in Pedobacter heparinus: expressed in Escherichia coli TB1 cells and fused with maltose-binding protein [Su 2015]
Purification in Pedobacter heparinus: purified by 639fold to apparent homogeneity [Gu 1995]; not highly purified, but 25fold over the preparation described before [Hovingh 1977]; amylose resin column chromatography [Su 2015]
Specific activity (µmol/min/mg) in Pedobacter heparinus: 21 [Hovingh 1977]; 50 enzyme used in solution [Hovingh 1977]
Natural substrates and products in Pedobacter heparinus ATCC 13125: 3-D-glucuronosyl-N2,6-disulfo-beta-D-glucosamine + H2O -> D-glucuronate + N2,6-disulfo-D-glucosamine [Su 2015]
Substrates and products in Pedobacter heparinus ATCC 13125: heparan sulfate + H2O -> ? [Su 2015]; heparin + H2O -> ? [Su 2015]; heparosan + H2O -> ? [Su 2015]

Enzyme: EC 3.2.1.56: glucuronosyl-disulfoglucosamine glucuronidase.
Class: Hydrolases > Glycosylases > Glycosidases, i.e. enzymes that hydrolyse O- and S-glycosyl compounds
Synonyms: glucuronidase, glucuronosyldisulfoglucosamine, glycuronidase, heparan sulphate glycuronidase, heparo-glycuronidase, chondro-1-3-glycuronidase, chondroglycuronidase, DELTA4,5 unsaturated glycuronidase, DELTA4,5DELTA20 unsaturated glycuronidase
MetaCyc pathways: heparan sulfate degradation; heparin degradation
Protein in Pedobacter heparinus: gram-negative soil bacterium, also known as Cythophaga heparinia [Gu 1995]; studied in [Dietrich 1969, Hovingh 1977]; formerly Flavobacterium heparinum [Su 2015]
Names used in Pedobacter heparinus: chondro-1-3-glycuronidase (hydrolyses 1,3-linked unsaturated disaccharides) [Gu 1995]; chondroglycuronidase [Gu 1995]; heparo-glycuronidase (hydrolyses 1,4-linked disaccharides, derived from heparin and heparan sulfate) [Gu 1995]; heparan sulphate glycuronidase [Hovingh 1977]; DELTA4,5 unsaturated glycuronidase [Su 2015]; DELTA4,5DELTA20 unsaturated glycuronidase [Su 2015]
Protein in Pedobacter heparinus ATCC 13125: formerly Flavobacterium heparinum [Su 2015]

References:
[Gu 1995] Gu, K.; Linhardt, R.L.; Laliberte, M.; Gu, K.; Zimmermann, J. Purification, characterization and specificity of chondroitin lyases and glycuronidase from Flavobacterium heparinum (1995), Biochem. J., 312, 569-577.
[Dietrich 1969] Dietrich, C.P. Enzymic degradation of heparin. A glucosaminidase and a glycuronidase from Flavobacterium heparinum (1969), Biochemistry, 8, 2089-2094.
[Hovingh 1977] Hovingh, P.; Linker, A. Specificity of flavobacterial glycuronidases acting on disaccharides derived from glycosaminoglycans (1977), Biochem. J., 165, 287-293.
[Su 2015] Su, G.; Li, L.; Huang, H.; Zhong, W.; Yu, P.; Zhang, F.; Linhardt, R.J. Production of a low molecular weight heparin using recombinant glycuronidase [corrected] (2015), Carbohydr. Polym., 134, 151-157 .